Menaquinone biosynthesis in Salmonella paratyphi A (strain ATCC 9150 / SARB42)

Class: Quinol/quinone metabolism

Member: o-succinylbenzoate synthase, gene menC (SPA0557), UniProt Q5PN73, EC 4.2.1.113
  (1R,6R)-6-hydroxy-2-succinyl-cyclohexa-2,4-diene-1-carboxylate = 2-succinylbenzoate + H2O [RHEA:10196]
  Cofactors: a divalent metal cation
  Function: Converts 2-succinyl-6-hydroxy-2,4-cyclohexadiene-1-carboxylate (SHCHC) to 2-succinylbenzoate (OSB).
  Evidence for the pathway: by sequence model
Member: 2-succinyl-5-enolpyruvyl-6-hydroxy-3-cyclohexene-1-carboxylate synthase, gene menD (SPA0554), UniProt Q5PN76, EC 2.2.1.9
  isochorismate + 2-oxoglutarate + H(+) = 5-enolpyruvoyl-6-hydroxy-2-succinyl-cyclohex-3-ene-1-carboxylate + CO2 [RHEA:25593]
  Cofactors: Mg(2+), Mn(2+), thiamine diphosphate
  Evidence for the pathway: by sequence model
Member: 2-succinyl-6-hydroxy-2,4-cyclohexadiene-1-carboxylate synthase, gene menH (SPA0555), UniProt Q5PN75, EC 4.2.99.20
  5-enolpyruvoyl-6-hydroxy-2-succinyl-cyclohex-3-ene-1-carboxylate = (1R,6R)-6-hydroxy-2-succinyl-cyclohexa-2,4-diene-1-carboxylate + pyruvate [RHEA:25597]
  Function: Catalyzes a proton abstraction reaction that results in 2,5-elimination of pyruvate from 2-succinyl-5-enolpyruvyl-6-hydroxy-3-cyclohexene-1-carboxylate (SEPHCHC) and the formation of 2-succinyl-6-hydroxy-2,4-cyclohexadiene-1-carboxylate (SHCHC).
  Evidence for the pathway: by sequence model

Sub-pathway: menaquinol from 1,4-dihydroxy-2-naphthoate
Step 2 of 2: Ubiquinone/menaquinone biosynthesis C-methyltransferase UbiE, gene ubiE (SPA3811), UniProt Q5PKP4, EC 2.1.1.163, 2.1.1.201
  a 2-demethylmenaquinol + S-adenosyl-L-methionine = a menaquinol + S-adenosyl-L-homocysteine + H(+) [RHEA:42640]
  a 2-methoxy-6-(all-trans-polyprenyl)benzene-1,4-diol + S-adenosyl-L-methionine = a 5-methoxy-2-methyl-3-(all-trans-polyprenyl)benzene-1,4-diol + S-adenosyl-L-homocysteine + H(+) [RHEA:28286]
  Function: Methyltransferase required for the conversion of demethylmenaquinol (DMKH2) to menaquinol (MKH2) and the conversion of 2-polyprenyl-6-methoxy-1,4-benzoquinol (DDMQH2) to 2-polyprenyl-3-methyl-6-methoxy-1,4-benzoquinol (DMQH2).
  Evidence for the pathway: by sequence model
